allantoin degradation to glyoxylate I (MetaCyc pathway; reactions matched in BKMS-react)

- ureidoglycolate lyase (EC 4.3.2.3) [Saccharomyces cerevisiae S288C DAL3; Escherichia coli K-12 allA]; methylenediurea deaminase (EC 3.5.3.21); allantoicase (EC 3.5.3.4) [Saccharomyces cerevisiae S288C DAL2]: (S)-ureidoglycolate = glyoxylate + urea
   note: natural substrates
   ids: KEGG R00776; MetaCyc UREIDOGLYCOLATE-LYASE-RXN; SABIO-RK 12069,286; BRENDA BR3433,BS17938
Gene names in square brackets are Swiss-Prot proteins with that EC number.